# Psychosine receptor (gene GPR65, UniProt Q8IYL9, HMDBP14117); also called G-protein coupled receptor 65, T-cell death-associated gene 8 protein

Organism: Homo sapiens
Specific function: Receptor for the glycosphingolipid psychosine (PSY) and several related glycosphingolipids (PubMed:11309421). Plays a role in immune response by maintaining lysosome function and supporting phagocytosis-mediated intracellular bacteria clearance (PubMed:27287411). May have a role in activation-induced cell death or differentiation of T-cells (By similarity).
Domains: 7tm_1 (PF00001)

## Gene Ontology
Biological process: positive regulation of stress fiber assembly; actin cytoskeleton reorganization; immune response; elevation of cytosolic calcium ion concentration involved in phospholipase C-activating G-protein coupled signaling pathway; G-protein coupled receptor signaling pathway; activation of GTPase activity; response to acidic pH; multicellular organismal development; adenylate cyclase-activating G-protein coupled receptor signaling pathway; apoptotic process; positive regulation of Rho protein signal transduction
Cellular component: plasma membrane; integral to plasma membrane
Molecular function: G protein-coupled receptor activity

## References
PMID 15489334, PMID 12508121, PMID 9655242, PMID 11309421, PMID 27287411